Equation: glycine + S-adenosyl-L-methionine = sarcosine + S-adenosyl-L-homocysteine + H(+)
Left side:
- glycine [glycine zwitterion]: CHEBI:57305; formula C2H5NO2, charge 0; SMILES [NH3+]CC(=O)[O-]
- S-adenosyl-L-methionine [S-adenosyl-L-methionine zwitterion]: CHEBI:59789; formula C15H23N6O5S, charge 1; SMILES C[S+](CC[C@H]([NH3+])C(=O)[O-])C[C@H]1O[C@@H](n2cnc3c(N)ncnc32)[C@H](O)[C@@H]1O
Right side:
- sarcosine [sarcosine zwitterion]: CHEBI:57433; formula C3H7NO2, charge 0; SMILES C[NH2+]CC(=O)[O-]
- S-adenosyl-L-homocysteine [S-adenosyl-L-homocysteine zwitterion]: CHEBI:57856; formula C14H20N6O5S, charge 0; SMILES Nc1ncnc2c1ncn2[C@@H]1O[C@H](CSCC[C@H]([NH3+])C(=O)[O-])[C@@H](O)[C@H]1O
- H(+) [hydron]: CHEBI:15378; formula H, charge 1; SMILES [H+]
Reaction SMILES (left to right): [NH3+]CC(=O)[O-].C[S+](CC[C@H]([NH3+])C(=O)[O-])C[C@H]1O[C@@H](N2C=NC3=C2N=CN=C3N)[C@H](O)[C@@H]1O>>C[NH2+]CC(=O)[O-].NC1=NC=NC2=C1N=CN2[C@@H]1O[C@H](CSCC[C@H]([NH3+])C(=O)[O-])[C@@H](O)[C@H]1O.[H+]
Status: approved, chemically balanced.

Enzymes curated in Swiss-Prot (9 proteins, 9 organisms):
- Aphanothece halophytica: (Q83WC4; physiological direction left-to-right; experimental; PMID:12466265)
- Halorhodospira halochloris (Ectothiorhodospira halochloris): (Q9KJ22; physiological direction left-to-right; experimental; PMID:10896953, PMID:11319079)
- Homo sapiens (Human): GNMT (Q14749; physiological direction left-to-right; experimental; PMID:14651980, PMID:14739680, PMID:17660255, PMID:8281755)
- Mus musculus (Mouse): Gnmt (Q9QXF8; physiological direction left-to-right; experimental; PMID:15340920)
- Oryctolagus cuniculus (Rabbit): GNMT (Q29513; physiological direction left-to-right; experimental; PMID:4692843, PMID:8281755)
- Parasynechococcus marenigrum (strain WH8102): bsmA (Q7U4Z8; physiological direction left-to-right; experimental; PMID:17019606)
- Rattus norvegicus (Rat): Gnmt (P13255; physiological direction left-to-right; experimental; PMID:12859184, PMID:3838667)
- Sus scrofa (Pig): GNMT (Q29555; physiological direction left-to-right; experimental; PMID:8281755)
- Actinopolyspora halophila: (Q9KJ20; physiological direction left-to-right; curator inference; PMID:10896953)

Literature: PMID:10896953, PMID:12466265, PMID:10833353, PMID:15340920, PMID:12859184, PMID:11319079, PMID:8810903, PMID:9597750, PMID:10756111

Enzyme classification: EC 2.1.1.20, glycine N-methyltransferase
Gene Ontology function: GO:0017174 glycine N-methyltransferase activity
Cross-references: MetaCyc GLYCINE-N-METHYLTRANSFERASE-RXN; M-CSA M0023; Reactome R-HSA-6798317.3; KEGG R00367
Comment: RHEA:19937 part of RHEA:32475 RHEA:19937 part of RHEA:32463
Rhea entry RHEA:19937.
